CDP-diacylglycerol biosynthesis in Salmonella typhi

Class: Phospholipid metabolism

Sub-pathway: CDP-diacylglycerol from sn-glycerol 3-phosphate
Step 1 of 3: Glycerol-3-phosphate acyltransferase, gene plsB (STY4431), UniProt Q8Z1T6, EC 2.3.1.15
  sn-glycerol 3-phosphate + an acyl-CoA = a 1-acyl-sn-glycero-3-phosphate + CoA [RHEA:15325]
  Location: Cell inner membrane; Peripheral membrane protein; Cytoplasmic side
  Evidence for the pathway: by sequence model
Step 2 of 3: 1-acyl-sn-glycerol-3-phosphate acyltransferase, gene plsC (STY3350), UniProt P0A258, EC 2.3.1.51
  a 1-acyl-sn-glycero-3-phosphate + an acyl-CoA = a 1,2-diacyl-sn-glycero-3-phosphate + CoA [RHEA:19709]
  Location: Cell inner membrane; Peripheral membrane protein
